EC 3.1.4.12: sphingomyelin phosphodiesterase (BRENDA) (part 8 of 12)
pH optimum in Rattus norvegicus: 5 [Watanabe 1983, Kanfer 1966, Barnholz 1966]; 4.4-4.8 (in lysosomes) [Hostetler 1979]; 7-7.2 (plasma membranes) [Hostetler 1979]; 7.2 (microsomes) [Hostetler 1979]; 5 (acidic sphingomyelinase) [Yamaguchi 1978]; 7-8 [Gatt 1976]; 7.4 [Gatt 1976]; 5-5.5 (depending on buffer) [Heller 1966]; 7.5 [Lister 1993, Liu 1998, Liu 2000]; 9 (jejunum) [Duan 1995]; 7 (neutral sphingomyelinase) [Liu 1998]; 7-7.5 [Mizutani 2000]; 9-9.5 [Cheng 2002]; 7.5 (hydrolysis of platelet-activating factor) [Wu 2006]; 7.5 (alk-SMase activity with platelet-inactivating factor) [Wu 2006]; 9 (hydrolysis of sphingomyelin) [Wu 2006]; 9 (alk-SMase activity on sphingomyelin) [Wu 2006]; 7.6 (assay at, nuclear membranes) [Albi 2008]; 8.4 (assay at, chromatin) [Albi 2008]; 7.4 (N-SMase) [Clarke 2006a]; 5 (assay at, acid SMase) [Duan 2007a]; 7.5 (assay at, neutral SMase) [Duan 2007a]; 9 (assay at, alkaline SMase) [Duan 2007a]; 9 [Duan 2007b]; 7.4 (assay at) [Rutkute 2007b]; 7.5 (assay at) [Kornhuber 2008]
pH range in Rattus norvegicus: 5-8.5 (plasma membranes) [Hostetler 1979]; 5-7.5 (lysosomal enzyme stimulated by different divalent cations) [Hostetler 1979]; 5.5-8.4 (approx. 25% of maximal actiity at pH 6.0, approx. 75% of maximal activity at pH 8.0) [Mizutani 2000]; 6-10 (almost no activity at pH 6.0, approx. 60% of maximal activity at pH 7.5, approx. 90% of maximal activity at Ph 10.0) [Cheng 2002]; 6.5-9.5 (approx. 25% of maximal activity at pH 6.5, approx. 55% of maximal activity at pH 9.5) [Liu 2000]; 5-10 [Wu 2006]; 6-9 (pH 6.0: about 55% of maximal activity, pH 9.0: about 35% of maximal activity, hydrolysis of platelet-activating factor) [Wu 2006]; 6-10.5 [Duan 2007b]
Temperature optimum in Rattus norvegicus: 37 °C (assay at) [Wu 2006, Albi 2008, Duan 2007a, Rutkute 2007b, Kornhuber 2008]
Thermal stability in Rattus norvegicus: 55 °C (plasma membrane and microsomes, 10 min, 15% activity, lysosomes, 10 min, 78% activity) [Hostetler 1979]; 70 °C (denaturation) [Hostetler 1979]; 65 °C (inactive after 10 min) [Heller 1966]; 50 °C (no loss of activity after 1 h) [Cheng 2002]; 60 °C (complete loss of activity) [Cheng 2002]
Stability in Rattus norvegicus: glycerol, stabilization [Watanabe 1983]
Storage in Rattus norvegicus: -20°C, 5 months, little loss of activity [Gatt 1976]; -20°C, 250 mM sucrose, 20 mM Tris buffer, several weeks [Barnholz 1966]; -18°C, 0.25 M sucrose, or 20% glycerol, or 33% (NH4)2SO4 [Heller 1966]; -80°C, several months [Lister 1993]; 4°C, 14 days, Triton X-100 [Liu 1998]; -70°C, loss of activity [Liu 2000]; 4°C, loss of activity [Liu 2000]
Cloning in Rattus norvegicus: expression of the RBP-Jx protein in Escherichia coli and silkworm cells [Hamaguchi 1992]; expression in Escherichia coli [Mizutani 2000, Mizutani 2001]; overexpression of nSMase1, the recombinant enzyme shows altered subcellular localization in the endoplasmic reticulum compared to the wild-type nSMase1 localized in the nucleus [Clarke 2006a]; overexpression of NSMase-2 in hepatocytes [Rutkute 2007a]
Purification in Rattus norvegicus: 5200fold [Watanabe 1983]; partial, 60fold [Kanfer 1966]; 18fold [Barnholz 1966]; partial, 21fold [Heller 1966]; partial, 2fold [Lister 1993]; partial, 3030fold [Liu 1998]; recombinant nSMase [Mizutani 2000]; recombinant nSMase 1 [Mizutani 2001]; acetone, DEAE-Sepharose, High Q, Phenyl-Sepharose, SE-column [Cheng 2002]; Triton X-100, DEAE-Sephacel, heparin-Sepharose, hydroxyapatite, Mono Q, Phenyl-Sepharose, Superose 12 [Liu 2000]; recombinant alk-SMase from COS-7 cells [Wu 2006]; nSMase2, from brain [Clarke 2006b]; Mono Q column chromatography [Roth 2010]; Mono Q column chromatography, gel filtration [Roth 2009]
Application in Rattus norvegicus: medicine (inhibiting or stopping N-SMase activity is an important strategy to prevent neuron death from ischemia) [Soeda 2004]
Names used in Rattus norvegicus: neutral sphingomyelinase [Mizutani 2000, Goni 2002, Won 2004, Liu 2000, Czarny 2004, Soeda 2004, Albi 2008, Clarke 2006a, Clarke 2006b, Duan 2007a, Adamy 2007, Cheng 2009]; nSMase [Mizutani 2000, Goni 2002, Won 2004]; alkaline sphingomyelinase [Goni 2002, Cheng 2002, Liu 2002, Wu 2006, Duan 2007a]; bSMase [Goni 2002]; neutral sphingomyelinase 1 [Mizutani 2001]; nSMase 1 [Mizutani 2001]; alkaline SMase [Cheng 2002, Liu 2002, Cheng 2009]; SMase [Liu 2000, Duan 2007b]; N-SMase [Czarny 2004, Soeda 2004, Albi 2008, Clarke 2006a, Clarke 2006b, Cheng 2009]; alk-SMase [Wu 2006, Duan 2007a, Duan 2007b, Cheng 2009]; intestinal alkaline sphingomyelinase [Wu 2006]; alk-SMase is a member of the NPP, i.e. nucleotide diphosphatase/phosphodiesterase, family [Wu 2006]; neutral sphingomyelinase-2 [Karakashian 2004, Rutkute 2007a, Rutkute 2007b]; NSMase-2 [Karakashian 2004, Rutkute 2007a]; ceramide-phosphocholine phosphodiesterase [Crivello 2005]; N-Sase [Crivello 2005]; neutral sphingomyelin-specific phospholipase C [Crivello 2005]; nSMase1 [Clarke 2006a]; nSMase2 [Clarke 2006b, Rutkute 2007b]; acid SMase [Duan 2007a, Duan 2007b, Cheng 2009]; acid sphingomyelinase [Duan 2007a, Kornhuber 2008, Roth 2010, Roth 2009, Cheng 2009, Osawa 2011]; intestinal sphingomyelinase [Duan 2007a]; neutral SMase [Duan 2007a, Duan 2007b]; ASM [Kornhuber 2008, Osawa 2011]; aSMase [Roth 2010, Roth 2009]; A-SMase [Cheng 2009]

Protein in Mus musculus: studied in [Weitz 1983, Pentchev 1980, Fensome 2000, Tomiuk 2000, Jensen 2005, Albi 2006, Soloviev 2005, Duan 2007b, Llacuna 2006, Zhang 2009a, Schramm 2008, Bianco 2009, Zhang 2008, Ohlsson 2008, Henkes 2008, von Bismarck 2008, Bao 2011, Osawa 2011, Wu 2011, Yang 2014, Supinski 2015]; Smpd3 (Q9JJY3) [Marchesini 2003, AAubin 2005, Stoffel 2005]; isozymes nSMase1 and nSMase2 [Clarke 2006b]; heterozygous sv129 x BL/6 background mice [McCollister 2007]; Smpd5 (D6MZJ6) [Wu 2010]; Smpd3 (Q9JJY3) (gene SMPD3) [Dotson Ii 2015]; gene SMPD1 [Muehle 2013]; Smpdl3b (P58242) [Gorelik 2016a]; Smpd1 (Q04519) [Gorelik 2016b]
Natural substrates and products in Mus musculus: sphingomyelin + H2O -> ? [Pentchev 1980]; sphingomyelin + H2O -> N-acylsphingosine + choline phosphate [Tomiuk 2000, Marchesini 2003]; sphingomyelin + H2O -> N-acylsphingosine + choline phosphate (A-SMase in the outer epidermis is essential for basal permeability function, A-SMase activity in the lower epidermis is involved in basal permeability barrier homeostasis) [Jensen 2005]; modification of the SMase/SM-synthase balance, shown in the nuclei 1 h after serum deprivation, appears specific for the early events of the apoptotic process [Albi 2006]; spingomyelinase mediates macrophage activation by titanium particles independent of phagocytosis [Soloviev 2005]; a deletion in the gene encoding sphingomyelin phosphodiesterase 3 results in osteogenesis and dentinogenesis imperfecta in the mouse [AAubin 2005]; SMPD3 plays a pivotal role in the control of late embryonic and postnatal development: the smpd3-null mouse develops a novel form of dwarfism and delayed puberty as part of a hypothalamus-induced combined pituitary hormone deficiency [Stoffel 2005]; sphingomyelin + H2O -> N-acylsphingosine + choline phosphate (nSMase2 is the key enzyme involved in apoptosis and stress-induced ceramide production by sphingomyelin hydrolysis, enzyme and ceramide signaling pathway regulation, the plasma membrane redox system is involved in regulation of the enzyme, overview) [Clarke 2006b]; Alk-SMase reduces the lysophosphatidic acid formation by hydrolyzing lysophosphatidylcholine to monoacylglycerol, potential biological functions, overview [Duan 2007b]; sphingomyelin + H2O -> N-acylsphingosine + choline phosphate (Alk-SMase activity decreases with age, both Alk-SMase and N-CDase play a role in the regulation of cholesterol absorption in the small intestine, as the sphingosine in the gut is a product of a concerted action of these two enzymes, mechanism, overview) [Duan 2007b]; ASMase inhibition decreases ceramide generation during ischemia/reperfusion, and attenuates serum ALT levels, hepatocellular necrosis, cytochrome c release, and caspase-3 activation, overview, the enzyme is involved in hepatic ischemia/reperfusion damage, ceramide generated from ASMase plays a key role in I/R-induced liver damage, molecular mechanisms, overview [Llacuna 2006]; sphingomyelin + H2O -> N-acylsphingosine + choline phosphate (the enzyme is important in ceramide metabolism, overview) [Llacuna 2006]; sphingomyelin + H2O -> N-acylsphingosine + choline phosphate (constitutive acid sphingomyelinase enhances early and late macrophage killing of Salmonella enterica serovar typhimurium, Salmonella infection reduces ASM activity, overview) [McCollister 2007]
Natural substrates and products in Mus musculus: ASMase activity is required for an efficient fusion of late phagosomes with lysosomes including the efficient transfer of lysosomal hydrolases into phagosomes containing Listeria monocytogenes [Schramm 2008]; Src kinase-dependent phosphorylation of p38 MAPK is involved in P2X7-induced A-SMase activation, A-SMase mediates ATP receptor P2X7R-dependent microparticle shedding and P2X7-dependent IL-1beta release [Bianco 2009]; Pseudomonas aeruginosa-induced cell death involves Asm activation and ceramide generation [Zhang 2008]; a sphingomyelin + H2O -> a ceramide + phosphocholine (product: a ceramide is an N-acylsphingosine) [Dotson Ii 2015, Yang 2014, Muehle 2013]; sphingomyelin + H2O -> ceramide + phosphocholine [Gorelik 2016b]
Substrates and products in Mus musculus: sphingomyelin + H2O -> N-acylsphingosine + choline phosphate [Fensome 2000, Stoffel 2005, Clarke 2006b, Duan 2007b, Llacuna 2006, McCollister 2007, Zhang 2009a, Schramm 2008, Bianco 2009, Zhang 2008, Ohlsson 2008, Henkes 2008, von Bismarck 2008, Wu 2010]; a sphingomyelin + H2O -> a ceramide + choline phosphate [Bao 2011]; a sphingomyelin + H2O -> a ceramide + phosphocholine (6-N-(7-N´nitro-benz-2-oxa-1,3-diazol-4-yl)aminosphingomyelin is used as substrate; product: a ceramide is an N-acylsphingosine) [Dotson Ii 2015]; a sphingomyelin + H2O -> a ceramide + phosphocholine (using the fluorescent substrate BODIPY-FL-C12-SM, N-(4,4-difluoro-5,7-dimethyl-4-bora-3a,4a-diaza-s-indacene-3-dodecanoyl)sphingosyl phosphocholine, or D-7711; product: a ceramide is an N-acylsphingosine) [Muehle 2013]; establishment of a sensitive quantitative assay method using the fluorescent substrate BODIPY-FL-C12-SM, N-(4,4-difluoro-5,7-dimethyl-4-bora-3a,4a-diaza-s-indacene-3-dodecanoyl)sphingosyl phosphocholine, or D-7711 [Muehle 2013]; ADP + H2O -> AMP + phosphate [Gorelik 2016a]; ATP + H2O -> ADP + phosphate [Gorelik 2016a]; bis(4-nitrophenyl)phosphate + H2O -> ? [Gorelik 2016a, Gorelik 2016b]; CDP-choline + H2O -> CMP + phosphorylcholine [Gorelik 2016a]; no activity with AMP and diadenosine tetraphosphate [Gorelik 2016a]; the soluble enzyme form that lacks the GPI moiety responsible for anchoring SMPDL3B to the cell surface displays no head group hydrolysis with the following substrates: sphingomyelin in Triton X-100 micelles, sphingomyelin in neutral liposomes (also comprising phosphatidylcholine and cholesterol), the soluble micelle-forming lipids sphingosylphosphorylcholine, and platelet-activating factor [Gorelik 2016a]; sphingomyelin + H2O -> ceramide + phosphorylcholine [Gorelik 2016a]
Metals and ions in Mus musculus: Ca2+ [Fensome 2000]; Mg2+ (dependent) [Fensome 2000]; Mn2+ [Fensome 2000]; Mg2+ (required for activity, maximal activation at 2-5 mM) [Tomiuk 2000]; Mn2+ (can replace Mg2+, maximal activity at 0.5 mM, inhibition above) [Tomiuk 2000]; Mg2+ (required for activity, maximal activation at 5 mM) [Marchesini 2003]; Mn2+ (can replace Mg2+, maximal activation at 1-2 mM, slight inhibition above) [Marchesini 2003]; Mg2+ (nSMase2 is a Mg2+-dependent neutral sphingomyelinase) [Clarke 2006b]; Mg2+ (dependent on, ASMase) [Llacuna 2006]; Mg2+ (absolute requirement for cations such as Mg2+ and Mn2+) [Wu 2010]; Mn2+ (absolute requirement for cations such as Mg2+ and Mn2+) [Wu 2010]; Ca2+, Co2+, Fe2+, or Zn2+ do not support MA-nSMase activity [Wu 2010]; Mg2+ (required) [Dotson Ii 2015]; Zn2+ (required for activity, best at 0.5-1 mM, inhibitory above 10 mM) [Muehle 2013]; Zn2+ (contains two Zn2+ ions) [Gorelik 2016a]; Zn2+ (contains two zinc ions) [Gorelik 2016b]
Activators (+) in Mus musculus: Triton X-100 [Weitz 1983]; 2-mercaptoethanol [Fensome 2000]; dithiothreitol (activation in a dose dependent manner) [Fensome 2000]; reduced glutathione (activation in a dose dependent manner) [Fensome 2000]; arachidonic acid (approx. 3fold activation at 0.5 mM) [Tomiuk 2000]; cardiolipin (0.1 mM, approx. 40fold activation) [Marchesini 2003]; phosphatidylserine (0.1-0.15 mM, approx. 40fold activation) [Marchesini 2003]; Triton X-100 (required for activity, maximal activation at 0.1%) [Marchesini 2003]; feeding psyllium, a water-soluble fiber, increases Alk-SMase and decreases N-CDase activity, and thus might enhance ceramide levels in the intestinal mucosa [Duan 2007b]; TNFalpha (activates the enzyme, which is prevented by pentoxifylline) [Llacuna 2006]; sphingomyelin (dietary sphingomyelin increases the alk-Smase activity in the colon by 65%, the increased activity is associated with increased protein and mRNA expression) [Zhang 2009a]; tumor necrosis factor (there is a significant increase in ASMase activity after treatment of MVEC cells with tmor necrosis factor) [Henkes 2008]; cardiolipin (enzymatic activity is induced 23fold at 0.1 mM) [Wu 2010]; phosphatidic acid, phosphatidylcholine, phosphatidylethanolamine, and phosphatidylinositol have minimal effects on MA-nSMase activity [Wu 2010]; phosphatidylglycerol (enzymatic activity is induced 8fold at 0.1 mM) [Wu 2010]; phosphatidylserine (enzymatic activity is induced 15fold at 0.1 mM) [Wu 2010]; anionic phospholipids (APLs, the enzymatic activity of nSMase2 is dependent on anionic phospholipids, structural requirements for APL-selective binding of nSMase2, overview. nSMase2 interacts specifically and directly with several APLs, including phosphatidylserine and phosphatidic acid. Identification of two discrete APL binding domains in the N terminus of nSMase2, the nSMase2 N-terminal domain is essential for nSMase interaction with APLs) [Wu 2011]; 2-mercaptoethanol (activates in vivo by severalfold) [Dotson Ii 2015]; DTT (activates in vivo by severalfold) [Dotson Ii 2015]; glutathione (activates in vivo by severalfold) [Dotson Ii 2015]; the enzyme requires a hydrophobic environment for activity [Dotson Ii 2015]
Inhibitors (-) in Mus musculus: Ca2+ [Fensome 2000]; glutathione (then oxidized) [Fensome 2000]; Ni2+ [Fensome 2000]; Zn2+ [Fensome 2000]; Mn2+ (above 0.5 mM) [Tomiuk 2000]; GW4869 (0.015 mM, 40% inhibition, 0.045 mM, 70% inhibition) [Marchesini 2003]; Mn2+ (slight inhibition above 2 mM) [Marchesini 2003]; 3-O-methylsphingomyelin [Clarke 2006b]; scyphostatin (isolated from Discomycetes, specifically inhibits N-SMases) [Clarke 2006b]; CHAPS (CHAPS and Triton X-100 that are commonly used in acid and neutral SMase assays, do not stimulate but rather strongly inhibit the bile salt-induced activation of Alk-SMase) [Duan 2007b]; Alk-SMase is resistant to trypsin digestion [Duan 2007b]; Triton X-100 (CHAPS and Triton X-100 that are commonly used in acid and neutral SMase assays, do not stimulate but rather strongly inhibit the bile salt-induced activation of Alk-SMase) [Duan 2007b]; Zn2+ (Alk-SMase) [Duan 2007b]; imipramine (ASMase inhibitor) [Llacuna 2006]; pentoxifylline treatment preventsTNFupregulation and ASMase activation [Llacuna 2006]; Salmonella enterica serovar typhimurium infection reduces ASM activity, overview [McCollister 2007]; no inhibitory effect is observed in cultures treated with inhibitors of neutral SMase such as manumicyn (0.001 mM) or GW4869 (0.005 mM) [Bianco 2009]; imipramine [von Bismarck 2008]; deoxycholate (inhibits almost 90% of the activity at 3 mM) [Dotson Ii 2015]; Diamide [Dotson Ii 2015]; hydrogen peroxide [Dotson Ii 2015]; oxidizing agents inhibit enzyme activity in a dose-dependent manner that correlates with hyperaggregation of the enzyme protein, which can be restored by immediate addition of DTT [Dotson Ii 2015]; oxidized glutathione [Dotson Ii 2015]; Triton X-100 (inhibits almost 90% of the activity at 0.1%) [Dotson Ii 2015]; amitriptyline [Yang 2014]; Zn2+ (required for activity, best at 0.5-1 mM, inhibitory above 10 mM) [Muehle 2013]; GW4869 [Supinski 2015]; 1-aminodecylidene bis-phosphonic acid [Gorelik 2016b]
KM in Mus musculus: 0.00059 mM for sphingomyelin [Fensome 2000]; 0.027 mM for sphingomyelin (37°C, pH 7.4, recombinant nSMase2 in yeast microsomes) [Marchesini 2003]
Specific activity in Mus musculus: different assay conditions, substrates etc. [Weitz 1983, Pentchev 1980]
Function in Mus musculus: malfunction (acid SMase-deficient mice show reduced pulmonary ceramide levels and attenuated leukocyte influx into the alveolar space) [von Bismarck 2008]; physiological function (acid sphingomyelinase catalyzes the cleavage of sphingomyelin to generate ceramide. Ceramide levels may be a determining factor in osteoclast formation. As ceramide levels are also regulated by sphingosine kinase, as well as ASM. ASM differentially regulates sphingosine kinase 1 and sphingosine kinase 2 expression, the sphingosine kinases show opposing effects on osteoclast formation) [Bao 2011]; malfunction (glucose intolerance in ASM-/- mice) [Osawa 2011]; metabolism (ASM induces up-regulation of glucose transporter 2 accompanied by suppression of AMP-activated protein kinase phosphorylation. Loss of sphingosine kinase-1 diminishes ASM-mediated AKT phosphorylation, but exogenous S1P induces AKT activation in hepatocytes. In contrast, SphK1 deficiency does not affect AMPK activation. The SphK/S1P pathway is required for ASM-mediated AKT activation but not for AMPK inactivation) [Osawa 2011]; physiological function (acid sphingomyelinase regulates the homeostasis of sphingolipids, including ceramides and sphingosine-1-phosphate. ASM increases glucose uptake, glycogen deposition, and lipid accumulation through activation of AKT and glycogen synthase kinase-3beta. In addition, ASM induces up-regulation of glucose transporter 2 accompanied by suppression of AMP-activated protein kinase phosphorylation. ASM modulates AKT activation and AMPK inactivation, thus regulating glucose and lipid metabolism in the liver) [Osawa 2011]; physiological function (APLs, the enzymatic activity of nSMase2 is dependent on anionic phospholipids, structural requirements for APL-selective binding of nSMase2, overview. nSMase2 interacts specifically and directly with several APLs, including phosphatidylserine and phosphatidic acid. Identification of two discrete APL binding domains in the N terminus of nSMase2, the nSMase2 N-terminal domain is essential for nSMase interaction with APLs. APL binding domains are important for nSMase2 to localize at the plasma membrane) [Wu 2011]; a redox sensitive enzyme [Dotson Ii 2015]; physiological function (neutral sphingomyelinase-2 is the major sphingomyelinase activated in response to proinflammatory cytokines and during oxidative stress. The enzyme may be a novel substrate for thioredoxin) [Dotson Ii 2015]; physiological function (the enzyme is a regulator of mast cell function, detailed overview. Degranulation of mast cells is stimulated by store-operated Ca2+-entry, while in other cell types, Ca2+-entry is modified by ceramide. Exogenously added ceramide has been shown to trigger mast cell apoptosis. Ceramide is produced from sphingomyelin by acid sphingomyelinase. Decrease in body temperature upon the induction of systemic anaphylaxis is significantly less pronounced in asm-/- mice than in asm+/+ mice) [Yang 2014]
Function in Mus musculus: metabolism (key enzyme in sphingolipid metabolism) [Muehle 2013]; physiological function (as a key enzyme in sphingolipid metabolism, acid sphingomyelinase is involved in the regulation of cell fate and signaling via hydrolysis of sphingomyelin to form ceramide. Increased activity of the lysosomal form is associated with various pathological conditions) [Muehle 2013]; physiological function (neutral sphingomyelinase 2 is required for cytokine-induced skeletal muscle calpain activation. Enzyme activation is required for the development of infection-induced diaphragm calpain activation and muscle weakness) [Supinski 2015]; physiological function (the enzyme acts as a negative regulator of innate immune signaling, affecting cellular lipid composition and membrane fluidity) [Gorelik 2016a]; malfunction (inactivating enzyme mutations cause Niemann-Pick disease) [Gorelik 2016b]
Expression in Mus musculus: up-regulated (ASM is NFAT2-inducible) [Bao 2011]; up-regulated (stimulation of bone marrow-derived mast cells with antigen results in about 2.5fold induction of enzyme activity) [Yang 2014]; up-regulated (addition of tumor necrosis factor-alpha, interleukin-1beta, interferon-gamma, and lipopolysaccharide to C2C12 cells elicits significant increases in enzyme activity levels) [Supinski 2015]
Localisation in Mus musculus: extracellular (in presence of NH4Cl) [Weitz 1983]; lysosome [Pentchev 1980, Gorelik 2016b]; endoplasmic reticulum [Fensome 2000, Wu 2010]; membrane [Fensome 2000]; smooth endoplasmic reticulum [Tomiuk 2000]; nucleus [Albi 2006]; plasma membrane [Clarke 2006b, Duan 2007b]; extracellular (secreted enzyme, infection of macrophages with Salmonella enterica serovar typhimurium stimulates extracellular ASM secretion) [McCollister 2007]; endosome (localizes to the lumen of endosomes) [Schramm 2008]; lysosome (localizes to the lumen of lysosomes) [Schramm 2008]; phagosome (localizes to the lumen of phagosomes) [Schramm 2008]; plasma membrane (localizes to the outer leaflet of the plasma membrane) [Schramm 2008]; plasma membrane (activated acid sphingomyelinase moves to plasma membrane outer leaflet) [Bianco 2009]; mitochondrion [Wu 2010]; plasma membrane (associated via anionic phospholipids binding sites at the enzyme's N-terminus) [Wu 2011]; membrane (bound) [Dotson Ii 2015]; extracellular (the enzyme is secreted) [Muehle 2013]; cell surface [Gorelik 2016a]

References:
[Weitz 1983] Weitz, G.; Lindl, T.; Hinrichs, U.; Sandhoff, K. Release of sphingomyelin phosphodiesterase (acid sphingomyelinase) by ammonium chloride from CL 1D mouse L-cells and human fibroblasts. Partial purification and characterization of the exported enzymes (1983), Hoppe-Seyler's Z. Physiol. Chem., 364, 863-871.
[Watanabe 1983] Watanabe, K.; Sakuragawa, N.; Arima, M.; Satoyoshi, E. Partial purification and properties of acid sphingomyelinase from rat liver (1983), J. Lipid Res., 24, 596-603.
[Pentchev 1980] Pentchev, P.G.; Gal, A.E.; Booth, A.D.; Omodeo-Sale, F.; Fouks, J.; Neumeyer, B.A.; Quirk, J.M.; Dawson, G.; Brady, R.O. A lysosomal storage disorder in mice characterized by a dual deficiency of sphingomyelinase and glucocerebrosidase (1980), Biochim. Biophys. Acta, 619, 669-679.
[Hostetler 1979] Hostetler, K.Y.; Yazaki, P.J. The subcellular localization of neutral sphingomyelinase in rat liver (1979), J. Lipid Res., 20, 456-463.
[Yamaguchi 1978] Yamaguchi, S.; Suzuki, K. A novel magnesium-independent neutral sphingomyelinase associated with rat central nervous system myelin (1978), J. Biol. Chem., 253, 4090-4092.
[Gatt 1976] Gatt, S. Magnesium-dependent sphingomyelinase (1976), Biochem. Biophys. Res. Commun., 68, 235-241.
[Kanfer 1966] Kanfer, J.N.; Young, O.M.; Shapiro, D.; Brady, R.O. The metabolism of sphingomyelin. I. Purification and properties of a sphingomyelin-cleaving enzyme from rat liver tissue (1966), J. Biol. Chem., 241, 1081-1084.
[Barnholz 1966] Barnholz, Y.; Roitman, A.; Gatt, S. Enzymatic hydrolysis of sphingolipids. II. Hydrolysis of sphingomyelin by an enzyme from rat brain (1966), J. Biol. Chem., 241, 3731-3737.
[Heller 1966] Heller, M.; Shapiro, B. Enzymic hydrolysis of sphingomyelin by rat liver (1966), Biochem. J., 98, 763-769.
[Hamaguchi 1992] Hamaguchi, Y.; Yamamoto, Y.; Iwanari, H.; Maruyama, S.; Furukawa, T.; Matsunami, N.; Honjo, T. Biochemical and immunological characterization of the DNA binding protein (RBP-Jk) to mouse Jk recombination signal sequence (1992), J. Biochem., 112, 314-320.
[Lister 1993] Lister, M.D.; Crawford-Redick, C.L.; Loomis, C.R. Characterization of the neutral pH-optimum sphingomyelinase from rat brain: inhibition by copper II and ganglioside GM3 (1993), Biochim. Biophys. Acta, 1165, 314-320.
[Duan 1995] Duan, R.D.; Nyberg, L.; Nilsson, A. Alkaline sphingomyelinase activity in rat gastrointestinal tract: distribution and characteristics (1995), Biochim. Biophys. Acta, 1259, 49-55.
[Liu 1998] Liu, B.; Hassler, D.F.; Smith, G.K.; Weaver, K.; Hannun, Y.A. Purification and characterization of a membrane bound neutral pH optimum magnesium-dependent and phosphatidylserine-stimulated sphingomyelinase from rat brain (1998), J. Biol. Chem., 273, 34472-34479.
[Fensome 2000] Fensome, A.C.; Rodrigues-Lima, F.; Josephs, M.; Paterson, H.F.; Katan, M. A neutral magnesium-dependent sphingomyelinase isoform associated with intracellular membranes and reversibly inhibited by reactive oxygen species (2000), J. Biol. Chem., 275, 1128-1136.
[Mizutani 2000] Mizutani, Y.; Tamiya-Koizumi, K.; Irie, F.; Hirabayashi, Y.; Miwa, M.; Yoshida, S. Cloning and expression of rat neutral sphingomyelinase: enzymological characterization and identification of essential histidine residues (2000), Biochim. Biophys. Acta, 1485, 236-246.
[Goni 2002] Goni, F.M.; Alonso, A. Sphingomyelinases: enzymology and membrane activity (2002), FEBS Lett., 531, 38-46.
[Tomiuk 2000] Tomiuk, S.; Zumbansen, M.; Stoffel, W. Characterization and subcellular localization of murine and human magnesium-dependent neutral sphingomyelinase (2000), J. Biol. Chem., 275, 5710-5717.
[Marchesini 2003] Marchesini, N.; Luberto, C.; Hannun, Y.A. Biochemical properties of mammalian neutral sphingomyelinase 2 and its role in sphingolipid metabolism (2003), J. Biol. Chem., 278, 13775-13783.
[Mizutani 2001] Mizutani, Y.; Tamiya-Koizumi, K.; Nakamura, N.; Kobayashi, M.; Hirabayashi, Y.; Yoshida, S. Nuclear localization of neutral sphingomyelinase 1: biochemical and immunocytochemical analyses (2001), J. Cell Sci., 114, 3727-3736.
[Cheng 2002] Cheng, Y.; Nilsson, A.; Tomquist, E.; Duan, R.D. Purification, characterization, and expression of rat intestinal alkaline sphingomyelinase (2002), J. Lipid Res., 43, 316-324.
[Won 2004] Won, J.S.; Im, Y.B.; Khan, M.; Singh, A.K.; Singh, I. The role of neutral sphingomyelinase produced ceramide in lipopolysaccharide-mediated expression of inducible nitric oxide synthase (2004), J. Neurochem., 88, 583-593.
[Liu 2002] Liu, J.J.; Nilsson, A.; Duan, R.D. In vitro effects of fat, FA, and cholesterol on sphingomyelin hydrolysis induced by rat intestinal alkaline sphingomyelinase (2002), Lipids, 37, 469-474.
[Liu 2000] Liu, B.; Hannun, Y.A. Purification of rat brain membrane neutral sphingomyelinase (2000), Methods Enzymol., 311, 156-164.
[Czarny 2004] Czarny, M.; Schnitzer, J.E. Neutral sphingomyelinase inhibitor scyphostatin prevents and ceramide mimics mechanotransduction in vascular endothelium (2004), Am. J. Physiol., 287, H1344-1352.
[Wu 2006] Wu, J.; Nilsson, A.; Jonsson, B.A.; Stenstad, H.; Agace, W.; Cheng, Y.; Duan, R.D. Intestinal alkaline sphingomyelinase hydrolyses and inactivates platelet-activating factor by a phospholipase C activity (2006), Biochem. J., 394, 299-308.
[Jensen 2005] Jensen, J.M.; Forl, M.; Winoto-Morbach, S.; Seite, S.; Schunck, M.; Proksch, E.; Schutze, S. Acid and neutral sphingomyelinase, ceramide synthase, and acid ceramidase activities in cutaneous aging (2005), Exp. Dermatol., 14, 609-618.
[Karakashian 2004] Karakashian, A.A.; Giltiay, N.V.; Smith, G.M.; Nikolova-Karakashian, M.N. Expression of neutral sphingomyelinase-2 (NSMase-2) in primary rat hepatocytes modulates IL-beta-induced JNK activation (2004), FASEB J., 18, 968-970.
[Albi 2006] Albi, E.; Cataldi, S.; Bartoccini, E.; Magni, M.V.; Marini, F.; Mazzoni, F.; Rainaldi, G.; Evangelista, M.; Garcia-Gil, M. Nuclear sphingomyelin pathway in serum deprivation-induced apoptosis of embryonic hippocampal cells (2006), J. Cell. Physiol., 206, 189-195.
[Soloviev 2005] Soloviev, A.; Schwarz, E.M.; Darowish, M.; O'Keefe, R.J. Sphingomyelinase mediates macrophage activation by titanium particles independent of phagocytosis: a role for free radicals, NFkappaB, and TNFalpha (2005), J. Orthop. Res., 23, 1258-1265.
[AAubin 2005] AAubin, I.; Adams, C.P.; Opsahl, S.; Septier, D.; Bishop, C.E.; Auge, N.; Salvayre, R.; Negre-Salvayre, A.; Goldberg, M.; Guenet, J.L.; Poirier, C. A deletion in the gene encoding sphingomyelin phosphodiesterase 3 (Smpd3) results in osteogenesis and dentinogenesis imperfecta in the mouse (2005), Nat. Genet., 37, 803-805.
[Soeda 2004] Soeda, S.; Tsuji, Y.; Ochiai, T.; Mishima, K.; Iwasaki, K.; Fujiwara, M.; Yokomatsu, T.; Murano, T.; Shibuya, S.; Shimeno, H. Inhibition of sphingomyelinase activity helps to prevent neuron death caused by ischemic stress (2004), Neurochem. Int., 45, 619-626.
[Crivello 2005] Crivello, N.A.; Rosenberg, I.H.; Dallal, G.E.; Bielinski, D.; Joseph, J.A. Age-related changes in neutral sphingomyelin-specific phospholipase C activity in striatum, hippocampus, and frontal cortex: implication for sensitivity to stress and inflammation (2005), Neurochem. Int., 47, 573-579.
[Stoffel 2005] Stoffel, W.; Jenke, B.; Block, B.; Zumbansen, M.; Koebke, J. Neutral sphingomyelinase 2 (smpd3) in the control of postnatal growth and development (2005), Proc. Natl. Acad. Sci. USA, 102, 4554-4559.
[Albi 2008] Albi, E.; Lazzarini, R.; Viola Magni, M. Phosphatidylcholine/sphingomyelin metabolism crosstalk inside the nucleus (2008), Biochem. J., 410, 381-389.
[Clarke 2006a] Clarke, C.J.; Snook, C.F.; Tani, M.; Matmati, N.; Marchesini, N.; Hannun, Y.A. The extended family of neutral sphingomyelinases (2006), Biochemistry, 45, 11247-11256.
[Clarke 2006b] Clarke, C.J.; Hannun, Y.A. Neutral sphingomyelinases and nSMase2: bridging the gaps (2006), Biochim. Biophys. Acta, 1758, 1893-1901.
[Duan 2007a] Duan, R.D.; Verkade, H.J.; Cheng, Y.; Havinga, R.; Nilsson, A. Effects of bile diversion in rats on intestinal sphingomyelinases and ceramidase (2007), Biochim. Biophys. Acta, 1771, 196-201.
[Duan 2007b] Duan, R. Sphingomyelinase and ceramidase in the intestinal tract (2007), Eur. J. Lipid Sci. Technol., 109, 987-993.
[Llacuna 2006] Llacuna, L.; Mari, M.; Garcia-Ruiz, C.; Fernandez-Checa, J.C.; Morales, A. Critical role of acidic sphingomyelinase in murine hepatic ischemia-reperfusion injury (2006), Hepatology, 44, 561-572.
[Rutkute 2007a] Rutkute, K.; Karakashian, A.A.; Giltiay, N.V.; Dobierzewska, A.; Nikolova-Karakashian, M.N. Aging in rat causes hepatic hyperresponsiveness to interleukin-1beta which is mediated by neutral sphingomyelinase-2 (2007), Hepatology, 46, 1166-1176.
[McCollister 2007] McCollister, B.D.; Myers, J.T.; Jones-Carson, J.; Voelker, D.R.; Vazquez-Torres, A. Constitutive acid sphingomyelinase enhances early and late macrophage killing of Salmonella enterica serovar Typhimurium (2007), Infect. Immun., 75, 5346-5352.
[Rutkute 2007b] Rutkute, K.; Asmis, R.H.; Nikolova-Karakashian, M.N. Regulation of neutral sphingomyelinase-2 by GSH: a new insight to the role of oxidative stress in aging-associated inflammation (2007), J. Lipid Res., 48, 2443-2452.
[Kornhuber 2008] Kornhuber, J.; Tripal, P.; Reichel, M.; Terfloth, L.; Bleich, S.; Wiltfang, J.; Gulbins, E. Identification of new functional inhibitors of acid sphingomyelinase using a structure-property-activity relation model (2008), J. Med. Chem., 51, 219-237.
[Adamy 2007] Adamy, C.; Mulder, P.; Khouzami, L.; Andrieu-abadie, N.; Defer, N.; Candiani, G.; Pavoine, C.; Caramelle, P.; Souktani, R.; Le Corvoisier, P.; Perier, M.; Kirsch, M.; Damy, T.; Berdeaux, A.; Levade, T.; Thuillez, C.; Hittinger, L.; Pecker, F. Neutral sphingomyelinase inhibition participates to the benefits of N-acetylcysteine treatment in post-myocardial infarction failing heart rats (2007), J. Mol. Cell. Cardiol., 43, 344-353.
[Zhang 2009a] Zhang, P.; Li, B.; Gao, S.; Duan, R.D. Dietary sphingomyelin inhibits colonic tumorigenesis with an up-regulation of alkaline sphingomyelinase expression in ICR mice (2009), Anticancer Res., 28, 3631-3635.
[Schramm 2008] Schramm, M.; Herz, J.; Haas, A.; Kroenke, M.; Utermoehlen, O. Acid sphingomyelinase is required for efficient phago-lysosomal fusion (2008), Cell. Microbiol., 10, 1839-1853.
[Bianco 2009] Bianco, F.; Perrotta, C.; Novellino, L.; Francolini, M.; Riganti, L.; Menna, E.; Saglietti, L.; Schuchman, E.H.; Furlan, R.; Clementi, E.; Matteoli, M.; Verderio, C. Acid sphingomyelinase activity triggers microparticle release from glial cells (2009), EMBO J., 28, 1043-1054.
[Zhang 2008] Zhang, Y.; Li, X.; Carpinteiro, A.; Gulbins, E. Acid sphingomyelinase amplifies redox signaling in Pseudomonas aeruginosa-induced macrophage apoptosis (2008), J. Immunol., 181, 4247-4254.
[Ohlsson 2008] Ohlsson, L.; Hjelte, L.; Huehn, M.; Scholte, B.J.; Wilke, M.; Flodstroem-Tullberg, M.; Nilsson, A. Expression of intestinal and lung alkaline sphingomyelinase and neutral ceramidase in cystic fibrosis f508del transgenic mice (2008), J. Pediatr. Gastroenterol. Nutr., 47, 547-554.
[Henkes 2008] Henkes, L.E.; Sullivan, B.T.; Lynch, M.P.; Kolesnick, R.; Arsenault, D.; Puder, M.; Davis, J.S.; Rueda, B.R. Acid sphingomyelinase involvement in tumor necrosis factor alpha-regulated vascular and steroid disruption during luteolysis in vivo (2008), Proc. Natl. Acad. Sci. USA, 105, 7670-7675.
[von Bismarck 2008] von Bismarck, P.; Wistaedt, C.F.; Klemm, K.; Winoto-Morbach, S.; Uhlig, U.; Schuetze, S.; Adam, D.; Lachmann, B.; Uhlig, S.; Krause, M.F. Improved pulmonary function by acid sphingomyelinase inhibition in a newborn piglet lavage model (2008), Am. J. Respir. Crit. Care Med., 177, 1233-1241.
[Roth 2010] Roth, A.G.; Redmer, S.; Arenz, C. Development of carbohydrate-derived inhibitors of acid sphingomyelinase (2010), Bioorg. Med. Chem., 18, 939-944.
[Roth 2009] Roth, A.G.; Redmer, S.; Arenz, C. Potent inhibition of acid sphingomyelinase by phosphoinositide analogues (2009), ChemBioChem, 10, 2367-2374.
[Wu 2010] Wu, B.X.; Rajagopalan, V.; Roddy, P.L.; Clarke, C.J.; Hannun, Y.A. Identification and characterization of murine mitochondrial-associated neutral sphingomyelinase (MA-nSMase), the mammalian sphingomyelin phosphodiesterase 5 (2010), J. Biol. Chem., 285, 17993-18002.
[Cheng 2009] Cheng, Y.; Liu, F.; Wu, J.; Zhang, Y.; Nilsson, A.; Duan, R.D. Ezetimibe inhibits expression of acid sphingomyelinase in liver and intestine (2009), Lipids, 44, 897-906.
[Bao 2011] Bao, X.; Ogawa, T.; Se, S.; Akiyama, M.; Bahtiar, A.; Takeya, T.; Ishida-Kitagawa, N. Acid sphingomyelinase regulates osteoclastogenesis by modulating sphingosine kinases downstream of RANKL signaling (2011), Biochem. Biophys. Res. Commun., 405, 533-537.
[Osawa 2011] Osawa, Y.; Seki, E.; Kodama, Y.; Suetsugu, A.; Miura, K.; Adachi, M.; Ito, H.; Shiratori, Y.; Banno, Y.; Olefsky, J.M.; Nagaki, M.; Moriwaki, H.; Brenner, D.A.; Seishima, M. Acid sphingomyelinase regulates glucose and lipid metabolism in hepatocytes through AKT activation and AMP-activated protein kinase suppression (2011), FASEB J., 25, 1133-1144.
[Wu 2011] Wu, B.X.; Clarke, C.J.; Matmati, N.; Montefusco, D.; Bartke, N.; Hannun, Y.A. Identification of novel anionic phospholipid binding domains in neutral sphingomyelinase 2 with selective binding preference (2011), J. Biol. Chem., 286, 22362-22371.
[Dotson Ii 2015] Dotson Ii, P.P.; Karakashian, A.A.; Nikolova-Karakashian, M.N. Neutral sphingomyelinase-2 is a redox sensitive enzyme: role of catalytic cysteine residues in regulation of enzymatic activity through changes in oligomeric state (2015), Biochem. J., 465, 371-382.
[Yang 2014] Yang, W.; Schmid, E.; Nurbaeva, M.K.; Szteyn, K.; Leibrock, C.; Yan, J.; Schaller, M.; Gulbins, E.; Shumilina, E.; Lang, F. Role of acid sphingomyelinase in the regulation of mast cell function (2014), Clin. Exp. Allergy, 44, 79-90.
[Muehle 2013] Muehle, C.; Huttner, H.B.; Walter, S.; Reichel, M.; Canneva, F.; Lewczuk, P.; Gulbins, E.; Kornhuber, J. Characterization of acid sphingomyelinase activity in human cerebrospinal fluid (2013), PLoS ONE, 8, e62912.
[Supinski 2015] Supinski, G.S.; Alimov, A.P.; Wang, L.; Song, X.H.; Callahan, L.A. Neutral sphingomyelinase 2 is required for cytokine-induced skeletal muscle calpain activation (2015), Am. J. Physiol. Lung Cell Mol. Physiol., 309, L614-L624 .
[Gorelik 2016a] Gorelik, A.; Heinz, L.X.; Illes, K.; Superti-Furga, G.; Nagar, B. Crystal structure of the acid sphingomyelinase-like phosphodiesterase SMPDL3B provides insights into determinants of substrate specificity (2016), J. Biol. Chem., 291, 24054-24064 .
[Gorelik 2016b] Gorelik, A.; Illes, K.; Heinz, L.X.; Superti-Furga, G.; Nagar, B. Crystal structure of mammalian acid sphingomyelinase (2016), Nat. Commun., 7, 12196 .